Target: JDP2
Organism: Homo sapiens
Identifier: Q8WYK2
Protein name: Jun dimerization protein 2

Regulation collected from pathway and interaction resources:
- MAPK8 (Mitogen-activated protein kinase 8) activates JDP2 [HPRD, HPRD-phos, PhosphoPoint, PhosphoSite, Wang, dbPTM, iPTMnet, phosphoELM; PMID 11602244, 12225289, 18307971]
- MAPK9 (Mitogen-activated protein kinase 9) acts on JDP2 [HPRD, HPRD-phos, PhosphoPoint, PhosphoSite, Sparser, iPTMnet, phosphoELM; PMID 11602244, 12225289, 21463260]
- MAPK14 (Mitogen-activated protein kinase 14) acts on JDP2 [HPRD, HPRD-phos, PhosphoNetworks, PhosphoPoint, PhosphoSite, SIGNOR, iPTMnet, phosphoELM; PMID 11602244, 12225289]
- CREB1 (Cyclic AMP-responsive element-binding protein 1) activates JDP2 [SPIKE; PMID 20864035]
- AR (Androgen receptor) regulates transcription of JDP2 [HTRIdb; PMID 20610535]
- FOXP3 (Forkhead box protein P3) regulates transcription of JDP2 [HTRIdb; PMID 20554955]
- NANOG (Homeobox protein NANOG) induces transcription of JDP2 [NTNU.Curated; PMID 22378194]
- SPI1 (Transcription factor PU.1) induces transcription of JDP2 [GOA; PMID 20139074]
- TBX3 (T-box transcription factor TBX3) induces transcription of JDP2 [ExTRI, NTNU.Curated; PMID 24394418]
- TP53 (Cellular tumor antigen p53) represses transcription of JDP2 [ExTRI, NTNU.Curated; PMID 25026555]
- Phosphorylation at Thr148 by MAPK8 [HPRD, dbPTM; PMID 11602244, 12225289, 18307971]; MAPK9 [HPRD, PhosphoSite, Sparser; PMID 11602244, 12225289, 21463260]; MAPK14 [HPRD, KEA, PhosphoNetworks, PhosphoSite, SIGNOR; PMID 11602244, 12225289]
- Phosphorylation at Thr159 by MAPK8 [HPRD, PhosphoSite, phosphoELM]; MAPK14 [HPRD, PhosphoSite, phosphoELM]; MAPK9 [HPRD, PhosphoSite, phosphoELM]
- Binding partners, no direction known: IRF2BP1 [InnateDB, SPIKE; PMID 18671972]; JUNB [HINT, HPRD, InnateDB; PMID 18671972, 9154808]; JUND [HPRD, InnateDB; PMID 9154808, 18671972]; PGR [HINT, HPRD, SPIKE; PMID 12101239, 12650714, 17347654]

Intercellular roles and location: intracellular